MNXR153876: 2-hydroxyethyldisulfide reductase

Reaction: 2-hydroxyethyldisulfide (MNXM1092934) + 2 glutathione (MNXM490899) = 2 mercaptoethanol (MNXM1093356) + glutathione disulfide (MNXM1371191)
Not balanced or not checked.
Compounds:
- 2-hydroxyethyldisulfide (MNXM1092934; biggM:dtgcl)
- glutathione (MNXM490899; chebi:57925), C10H16N3O6S, charge -1, SMILES [NH3+][C@@H](CCC(=O)N[C@@H](CS)C(=O)NCC(=O)[O-])C(=O)[O-]
- mercaptoethanol (MNXM1093356; chebi:41218), C2H6OS, charge 0, SMILES OCCS
- glutathione disulfide (MNXM1371191; chebi:58297), C20H30N6O12S2, charge -2, SMILES [NH3+][C@@H](CCC(=O)N[C@@H](CSSC[C@H](NC(=O)CC[C@H]([NH3+])C(=O)[O-])C(=O)NCC(=O)[O-])C(=O)NCC(=O)[O-])C(=O)[O-]

The same reaction in each source database:
- BiGG 2HESR (2-hydroxyethyldisulfide reductase): Oxidized glutathione + 2 Mercaptoethanol = 2 Reduced glutathione + 2-hydroxyethyldisulfide
